dAMP (cpd00294) in ModelSEED biochemistry

formula C10H12N5O6P, charge -2, mass 330.0; SMILES Nc1ncnc2c1ncn2[C@H]1C[C@H](O)[C@@H](COP(=O)([O-])[O-])O1; InChIKey KHWCHTKSEGGWEX-RRKCRQDMSA-L

Synonyms: 2'-Deoxyadenosine 5'-monophosphate; 2'-Deoxyadenosine 5'-phosphate; 2'-dAMP; 2'-deoxy-5'-O-phosphonatoadenosine; 2'-deoxyadenosine 5''-monophosphate; 2'-deoxyadenosine 5'-monophosphate; 2'-deoxyadenosine 5'-phosphate; 2'-deoxyadenosine-5'-monophosphate

KEGG C00360; MetaCyc DAMP; ChEBI 58245; BiGG damp

Formed in:
- ATP + Deoxyadenosine <=> ADP + H+ + dAMP (rxn01508, EC 2.7.1.76)
- dAMP [inside] <=> dAMP [outside] (rxn08303)
- H2O + dATP => PPi + H+ + dAMP (rxn09013, EC 3.6.1.-)
- H2O + 3',5'-Cyclic dAMP => H+ + dAMP (rxn09561)
- ribose-5-phosphate + dATP <=> H+ + PRPP + dAMP (rxn11267)
- H2O + dADP => Phosphate + H+ + dAMP (rxn36934, EC 3.6.1.6)
- 2 H2O + dATP => 2 Phosphate + 2 H+ + dAMP (rxn41371)
- ADP => ATP + dAMP (rxn45160, EC 2.7.4.11)
- O2 + 2-Oxoglutarate + 1-methyl-dAMP => CO2 + Succinate + Formaldehyde + H+ + dAMP (rxn46090)
- UTP + Deoxyadenosine <=> UDP + H+ + dAMP (rxn47121)
- NAD [outside] + dAMP [inside] <=> NAD [inside] + dAMP [outside] (rxn55857)
Consumed in:
- ATP + dAMP <=> ADP + dADP (rxn01127, EC 2.7.4.11, 2.7.4.3)
- H2O + dAMP => Phosphate + Deoxyadenosine (rxn01507, EC 3.1.3.5)
- dATP + dAMP <=> 2 dADP (rxn10427)
- 337.2 ATP + 17.7 dCMP + 32.3 dAMP + 17.7 dGMP + 32.3 dTMP <=> 337.2 ADP + 337.2 Phosphate + 100 DNA (rxn11296)
- H2O + dAMP => Adenine + deoxyribose-5-phosphate (rxn54355)